E3 ubiquitin ligase: KCTD10 (potassium channel tetramerization domain containing 10)
Species: Homo sapiens
Database: UbiBrowser, known E3 ligase substrates
Description: E3 family: SINGLE_OTHER

Substrates (3):
- CEP97 (centrosomal protein 97): Cullin-3-KCTD10-mediated CEP97 degradation promotes primary cilium formation.; PMID 30404837
- RHOB (ras homolog family member B): The Cullin-3-Rbx1-KCTD10 complex controls endothelial barrier function via K63 ubiquitination of RhoB; PMID 29358211
- TICAM1 (TIR domain containing adaptor molecule 1): PMID 32484264
